yfbU-hxpA
Escherichia coli K-12 MG1655, RegulonDB 14.5

Location: 2411439-2412594, reverse strand
Promoter sequences: the transcription start is the capital letter

Genes in order:
1. yfbU (b2294): PF03887 family protein YfbU
2. hxpA (b2293): hexitol phosphatase A

Transcription units:
- yfbU, hxpA, from promoter yfbUp, start 0 from yfbU, sequence aaagaaggcatactcagccttcttttttttcaccgtagtagagtgatacaggagtcaacaAtggaaatgaccaacgcgcaa. Weak evidence.
